a 2-methyl-branched fatty aldehyde + NAD(+) + H2O = a 2-methyl fatty acid + NADH + 2 H(+)
Rhea reaction RHEA:44008

Left side:
- a 2-methyl-branched fatty aldehyde [2-methyl-branched fatty aldehyde]: CHEBI:49188; formula C3H5OR, charge 0; SMILES *C(C)C=O
- NAD(+) [NAD(1−)]: CHEBI:57540; formula C21H26N7O14P2, charge -1; SMILES NC(=O)c1ccc[n+]([C@@H]2O[C@H](COP(=O)([O-])OP(=O)([O-])OC[C@H]3O[C@@H](n4cnc5c(N)ncnc54)[C@H](O)[C@@H]3O)[C@@H](O)[C@H]2O)c1
- H2O [water]: CHEBI:15377; formula H2O, charge 0; SMILES O
Right side:
- a 2-methyl fatty acid [2-methyl fatty acid anion]: CHEBI:83976; formula C3H4O2R, charge -1; SMILES *C(C)C(=O)[O-]
- NADH [NADH(2−)]: CHEBI:57945; formula C21H27N7O14P2, charge -2; SMILES NC(=O)C1=CN([C@@H]2O[C@H](COP(=O)([O-])OP(=O)([O-])OC[C@H]3O[C@@H](n4cnc5c(N)ncnc54)[C@H](O)[C@@H]3O)[C@@H](O)[C@H]2O)C=CC1
- 2 x H(+) [hydron]: CHEBI:15378; formula H, charge 1; SMILES [H+]
Reaction SMILES (left to right): *C(C)C([H])=O.NC(=O)C1=CC=C[N+]([C@@H]2O[C@H](COP(=O)([O-])OP(=O)([O-])OC[C@H]3O[C@@H](N4C=NC5=C4N=CN=C5N)[C@H](O)[C@@H]3O)[C@@H](O)[C@H]2O)=C1.[H]O[H]>>*C(C)C(=O)[O-].NC(=O)C1=CN([C@@H]2O[C@H](COP(=O)([O-])OP(=O)([O-])OC[C@H]3O[C@@H](N4C=NC5=C4N=CN=C5N)[C@H](O)[C@@H]3O)[C@@H](O)[C@H]2O)C=CC1.[H+].[H+]
Status: approved, chemically balanced.
Gene Ontology function: GO:0102673 fatty aldehyde dehydrogenase (NAD+) activity
Specific form of: a fatty aldehyde + NAD(+) + H2O = a fatty acid + NADH + 2 H(+) (RHEA:49832)
General form of 1 reaction(s):
- 2,6,10,14-tetramethylpentadecanal + NAD(+) + H2O = 2,6,10,14-tetramethylpentadecanoate + NADH + 2 H(+) (RHEA:44016)

Literature: PMID:9662422, PMID:11591435
